Organism: Homo sapiens

Regulation collected from pathway and interaction resources:
1. Transcription factors without a cited paper, each regulates transcription of [this gene product]: STAT1 [KEGG, PAZAR, DoRothEA confidence A]
2. Binding partners, no direction known: CIB3 [HuRI, IntAct; PMID 25416956, 32296183]; CLK2 [HuRI, IntAct; PMID 25416956, 32296183]; ELMO1 [HINT, IntAct; PMID 33961781, 25416956, 31515488]; MAGOHB [HuRI, IntAct; PMID 25416956, 32296183]; MFAP1 [HuRI, IntAct; PMID 25416956, 31515488, 32296183]; ZNF282 [HINT, IntAct; PMID 31403225, 33961781]; ZNF783 [HINT, HuRI, IntAct; PMID 33961781, 25416956]

Intercellular roles and location: intracellular

Target: ZNF398
Identifier: Q8TD17
Protein name: Zinc finger protein 398